enabled by ECM29 Scer
Organism: Saccharomyces cerevisiae S288C
Type: Gene Ontology causal activity model

Activities:
1. ATPase inhibitor activity, enabled by ECM29 [mutant phenotype: PMID 23995839]
   occurs in: proteasome complex [PMID 12408819]

Gene products: ECM29